Reaction: L-Alanine + 4-Methyl-2-oxopentanoate <-> Pyruvate + L-Leucine (SABIO-RK)

Trypanosoma cruzi: alanine---oxo-acid transaminase (EC 2.6.1.12), P33447. Source: Involvement of conserved asparagine and arginine residues from the N-terminal region in the catalytic mechanism of rat liver and Trypanosoma cruzi tyrosine aminotransferases (PMID 12717026).
  - 4-Methyl-2-oxopentanoate + L-Alanine => L-Leucine + Pyruvate; rate law Michaelis-Menten; recombinant; pH 7.5, 37 °C; concentration(L-Alanine) 0.001 to 0.03 M, kcat/Km(L-Alanine) 1.93e+04 ± 4000 M^-1 s^-1, concentration(4-Methyl-2-oxopentanoate) 0.035 M, kcat 21.2 ± 2.2 s^-1, Km(L-Alanine) 0.0011 ± 0.0002 M
  - L-Alanine + 4-Methyl-2-oxopentanoate => Pyruvate + L-Leucine
  - L-Alanine + 4-Methyl-2-oxopentanoate => L-Leucine + Pyruvate
  - L-Alanine + 4-Methyl-2-oxopentanoate => L-Leucine + Pyruvate; rate law Michaelis-Menten; recombinant; pH 7.5, 37 °C; Km(4-Methyl-2-oxopentanoate) 0.0006 ± 5e-05 M, kcat/Km(4-Methyl-2-oxopentanoate) 3.4e+04 ± 4000 M^-1 s^-1, concentration(L-Alanine) 0.03 M, concentration(4-Methyl-2-oxopentanoate) 0.0005 to 0.035 M, kcat 20.4 ± 2 s^-1
  - 4-Methyl-2-oxopentanoate + L-Alanine => Pyruvate + L-Leucine